Reaction: 3beta-Hydroxysterol (MNXM729150) + 1,2-Diacyl-sn-glycerol (MNXM738571) = Glyceride (MNXM733610) + Steryl ester (MNXM738602)
Not balanced or not checked.
Compounds:
- 3beta-Hydroxysterol (MNXM729150; seedM:cpd01808), C17H28O, charge 0, SMILES O[C@H]1CCC2C(CCC3C4CCCC4CCC23)C1
- 1,2-Diacyl-sn-glycerol (MNXM738571; seedM:cpd11423), C5H6O5*2, charge 0, SMILES [*]C(=O)OCC(CO)OC([*])=O
- Glyceride (MNXM733610; seedM:cpd01297), C4H7O4*, charge 0, SMILES [*]C(=O)OCC(O)CO
- Steryl ester (MNXM738602; seedM:cpd11979), C18H27O2*, charge 0, SMILES [*]C(=O)OC1CCC2C(CCC3C4CCCC4CCC23)C1

The same reaction in each source database:
- ModelSEED: Sterol + 1,2-Diacyl-sn-glycerol = Glyceride + Steryl ester

Names: 1,2-Diacyl-sn-glycerol:sterol O-acyltransferase; R02693; diacylglycerol--sterol O-acyltransferase
EC numbers: 2.3.1.73 (diacylglycerol--sterol O-acyltransferase)
Source identifiers: ModelSEED rxn06222
MetaNetX MNXR147762
